CMP-3-deoxy-D-manno-octulosonate biosynthesis in Halorhodospira halophila (strain DSM 244 / SL1) (Ectothiorhodospira halophila (strain DSM 244 / SL1))

Class: Nucleotide-sugar biosynthesis

Sub-pathway: CMP-3-deoxy-D-manno-octulosonate from 3-deoxy-D-manno-octulosonate and CTP
Step 1 of 1: 3-deoxy-manno-octulosonate cytidylyltransferase, gene kdsB (Hhal_1244), UniProt A1WWF7, EC 2.7.7.38
  3-deoxy-alpha-D-manno-oct-2-ulosonate + CTP = CMP-3-deoxy-beta-D-manno-octulosonate + diphosphate [RHEA:23448]
  Location: Cytoplasm
  Function: Activates KDO (a required 8-carbon sugar) for incorporation into bacterial lipopolysaccharide in Gram-negative bacteria.
  Evidence for the pathway: by sequence model
